GCC1: innate immunity interactions
Curated in InnateDB. Organism: Homo sapiens.

APP physically associates with GCC1 (physical association). protein array, PMID 21832049